Organism: Bacillus cereus (strain Q1)

Sub-pathway: 2-hydroxy-3-oxobutyl phosphate from D-ribulose 5-phosphate
Step 1 of 1: Riboflavin biosynthesis protein RibBA, gene ribBA (BCQ_3901), UniProt B9IWX4, EC 4.1.99.12, 3.5.4.25
  D-ribulose 5-phosphate = (2S)-2-hydroxy-3-oxobutyl phosphate + formate + H(+) [RHEA:18457]
  GTP + 4 H2O = 2,5-diamino-6-hydroxy-4-(5-phosphoribosylamino)-pyrimidine + formate + 2 phosphate + 3 H(+) [RHEA:23704]
  Cofactors: Mg(2+), Mn(2+), Zn(2+)
  Evidence for the pathway: by sequence model

Sub-pathway: 5-amino-6-(D-ribitylamino)uracil from GTP
Step 1 of 4: Riboflavin biosynthesis protein RibBA, gene ribBA (BCQ_3901), UniProt B9IWX4, EC 4.1.99.12, 3.5.4.25
  D-ribulose 5-phosphate = (2S)-2-hydroxy-3-oxobutyl phosphate + formate + H(+) [RHEA:18457]
  GTP + 4 H2O = 2,5-diamino-6-hydroxy-4-(5-phosphoribosylamino)-pyrimidine + formate + 2 phosphate + 3 H(+) [RHEA:23704]
  Cofactors: Mg(2+), Mn(2+), Zn(2+)
  Function: Catalyzes the conversion of D-ribulose 5-phosphate to formate and 3,4-dihydroxy-2-butanone 4-phosphate.
  Function: Catalyzes the conversion of GTP to 2,5-diamino-6-ribosylamino-4(3H)-pyrimidinone 5'-phosphate (DARP), formate and pyrophosphate.
  Evidence for the pathway: by sequence model

Sub-pathway: riboflavin from 2-hydroxy-3-oxobutyl phosphate and 5-amino-6-(D-ribitylamino)uracil
Step 1 of 2: 6,7-dimethyl-8-ribityllumazine synthase, gene ribH (BCQ_3902), UniProt B9IWX5, EC 2.5.1.78
  (2S)-2-hydroxy-3-oxobutyl phosphate + 5-amino-6-(D-ribitylamino)uracil = 6,7-dimethyl-8-(1-D-ribityl)lumazine + phosphate + 2 H2O + H(+) [RHEA:26152]
  Evidence for the pathway: by sequence model

Pathway: riboflavin biosynthesis (cofactor biosynthesis) in Bacillus cereus (strain Q1).
